CALHM1 (Homo sapiens): relations recorded in Comparative Toxicogenomics Database

CALHM1 is affected by aflatoxin B1 [PMID 21641981, 30157460]; benzo[a]pyrene [PMID 27901495]; bisphenol A [PMID 31601247]; fulvestrant [PMID 31601247]; paracetamol [PMID 22230336]; valproic acid [PMID 29154799].